alpha-Kdo-(2->4)-alpha-Kdo-(2->6)-lipid IVA (Brucella) (cpd48237) in ModelSEED biochemistry

formula C84H150N4O35P2, charge -6, mass 1838.062; SMILES CCCCCCCCCCCCC[C@@H](O)CC(=O)N[C@@H]1[C@@H](NC(=O)C[C@H](O)CCCCCCCCC)[C@H](OC[C@H]2O[C@H](OP(=O)([O-])[O-])[C@H](NC(=O)C[C@H](O)CCCCCCCCC)[C@@H](NC(=O)C[C@H](O)CCCCCCCCCCCCC)[C@@H]2O)O[C@H](CO[C@]2(C(=O)[O-])C[C@@H](O[C@]3(C(=O)[O-])C[C@@H](O)[C@@H](O)[C@@H]([C@H](O)CO)O3)[C@@H](O)[C@@H]([C@H](O)CO)O2)[C@H]1OP(=O)([O-])[O-]; InChIKey VOUSSNYUURSXJI-VHSKNIDJSA-H

MetaCyc CPD2B4Q-18

Formed in:
- CMP-KDO + alpha-Kdo-(2->6)-lipid IVA (Brucella) => CMP + H+ + alpha-Kdo-(2->4)-alpha-Kdo-(2->6)-lipid IVA (Brucella) (rxn58793)
Consumed in:
- H+ + alpha-Kdo-(2->4)-alpha-Kdo-(2->6)-lipid IVA (Brucella) + a 27-hydroxyoctacosanoyl-[acp] <=> ACP + alpha-Kdo-(2->4)-alpha-Kdo-(2->6)-(27-hydroxyoctacosanoyl)-lipid IVA (Brucella) (rxn57911)
- H+ + Palmitoyl-ACP + alpha-Kdo-(2->4)-alpha-Kdo-(2->6)-lipid IVA (Brucella) <=> ACP + alpha-Kdo-(2->4)-alpha-Kdo-(2->6)-(palmitoyl)-lipid IVA (Brucella) (rxn57967)